large subunit ribosomal protein L13Ae
KEGG ortholog K02872
Symbol: RP-L13Ae, RPL13A

Pathways:
  Ribosome (map03010)
  Coronavirus disease - COVID-19 (map05171)

Functional classification:
  KEGG Orthology (KO) > Brite Hierarchies > Protein families: genetic information processing > Ribosome
  Ribosome > Ribosomal proteins > Eukaryotes > Large subunit
  Ribosomal proteins [br01610.html] > Ribosomal proteins in prokaryotes and eukaryotes

Genes in model organisms:
  Homo sapiens (human): RPL13A
  Mus musculus (house mouse): Rpl13a
  Drosophila melanogaster (fruit fly): RpL13A
  Caenorhabditis elegans (nematode): rpl-16
  Saccharomyces cerevisiae (budding yeast): RPL16A, RPL16B
  Arabidopsis thaliana (thale cress): AT3G07110, AT3G24830, AT4G13170, AT5G48760
  Rattus norvegicus (rat): Rpl13a-ps8, Rpl13a
  Danio rerio (zebrafish): rpl13a
  Schizosaccharomyces pombe (fission yeast): rpl1603, rpl1601, rpl1602
  Oryza sativa japonica (Japanese rice): 4334154, 4342219

Cross-references:
  COG: COG0102
  GO: 0022625

References:
  Kapasi P et al. L13a blocks 48S assembly: role of a general initiation factor in mRNA-specific translational control. Mol Cell 25:113-26 (2007) doi:10.1016/j.molcel.2006.11.028
  Chaudhuri S et al. Human ribosomal protein L13a is dispensable for canonical ribosome function but indispensable for efficient rRNA methylation. RNA 13:2224-37 (2007) doi:10.1261/rna.694007
